A compound

Properties:
* Formula: C19H38N4O10
* Exact mass: 482.2588
* Mol weight: 482.5258

Reactions:
* Gentamicin A + Methylcobalamin + S-Adenosyl-L-methionine + H+ + e- <=> this compound + Cob(II)alamin + 5'-Deoxyadenosine + L-Methionine (R11293, EC 2.1.1.-)
* Methylcobalamin + this compound + S-Adenosyl-L-methionine <=> Vitamin B12 + Antibiotic G-418 + 5'-Deoxyadenosine + L-Methionine (R11294, EC 2.1.1.390, 2.1.1.-)
* this compound + FAD <=> 6'-Oxogentamicin X2 + FADH2 (R11295)
* this compound + 2 S-Adenosyl-L-methionine + Reduced acceptor <=> Antibiotic G-418 + 5'-Deoxyadenosine + L-Methionine + S-Adenosyl-L-homocysteine + Acceptor (R13180, EC 2.1.1.390)

Pathways:
* Neomycin, kanamycin and gentamicin biosynthesis (map00524)
* Biosynthesis of secondary metabolites (map01110)

The compound described above: Gentamicin X2
KEGG compound C17702

Cross-references:
* CAS: 36889-17-5
* PubChem: 96024032
* ChEBI: 81280
* KNApSAcK: C00018397
* PDB-CCD: 827[PDBj]
* NIKKAJI: J87.127C
